SynGO synapse annotation of Samd4a
Organism: Rattus norvegicus
Type: Gene Ontology causal activity model
Rationale: Figure 3: Smaug1 (SAMD4A) localized to postsynapses in hippocampal neurons . Figure 9: confocal imaging of hippocampal neurons subjected to siRNA knockdown of Smaug1 (SAMD4A) showed reduced synapse size and number. "We found that both PSD95 and synapsin clusters were smaller and more numerous than in control or siNT-treated cells (Fig. 9 C and not depicted). ... PSD95-containing synapses in hippocampal cells are mostly excitatory, and are located in dendritic spines. To visualize dendritic spines, neurons were transfected with ECFP and stained for PSD95 (Fig. 9 F). As expected, PSD95 clusters were located at the tip of dendritic spines. Remarkably, dendritic spines were longer and thinner in siSmaug1-treated cells, thus resembling an immature morphology.". Experimental description: M&M: "Hippocampal cultures were prepared as described previously (Banker and Goslin, 1998). In brief, hippocampi were dissected from Sprague Dawley rats at embryonic day 18 and digested with trypsin." siRNA treatment: "Either a pool against rat Smaug1 (catalog no. M-086491-00-0010) containing the sequences 5'-AAUAUAAGCUCCUAUCUAC-3' (siSmaug1a), 5'-GACCGGACCUCCACAAUCU-3' (siSmaug1b), 5'-UGGCAGAACUCUCGGGAUU-3' (siSmaug1c), and 5'-ACGCGAAAGUAGAGUAUAU-3' (siSmaug1d) at 25 nM each or the individual sequences at 100 nM were used. A pool of four sequences against rat Smaug2 (siSmaug2, catalog no. M-081919-00) and an siCONTROL nontargeting pool (D-001810-10; Thermo Fisher Scientific) were used at 100 nM."

Annotated activities:
1. activity of Samd4a [PMID 22201125]
   part of: regulation of postsynapse assembly (occurs in glutamatergic synapse (part of hippocampal formation)) [PMID 22201125]

Gene products: Samd4a